Pathway figure: Molecular mechanisms contributing to the formation of cancer-associated adipocytes
Paper: Overview of the molecular mechanisms contributing to the formation of cancer-associated adipocytes. Yunpeng Tang, et al. Mol Med Rep. 2021 Nov;24(5):768. PMC8430316, F2
Text mining of the figure suggests these Homo sapiens genes: STAT3, SOCS3, PDE3B, MYC, MMP11
Text mining of the figure suggests these Mus musculus genes: Stat3, Socs3, Acc, Pde3b, Myc, hs, Mmp11

Caption: Possible mechanism of tumor-mediated CAA formation. () In tumor cells, overexpressed IL-6 binds to adipocyte gp130 and enhances ATGL-mediated lipolysis via the AMPK pathway. Furthermore, activation of the STAT3 pathway increases SOCS3 expression, which promotes lipid decomposition while inhibiting lipid synthesis. The activation of the STAT3 pathway also increases the expression of PRDM16. () Tumor-derived ZAG binds to β3AR to stimulate lipid decomposition by upregulating the levels of ATGL, HSL and phosphorylated ACC through the MAPK signaling pathway. () TNF-α induces iNOS/NO in adipose tissue, leading to an increased cAMP and cGMP levels. In addition, the ERK1/2 and JNK-mediated reduction of PDE3B and PLIN expression enhances the phosphorylation of HSL and decreases the number and size of lipid droplets. () PAI-1 activates the LRP-1-dependent PI3K/AKT signaling pathway and promotes the activation of PLOD2 in CAAs, leading to collagen remodeling and extracellular matrix recombination. () Wnt3a enhances downstream Wnt10b transcription through ectopic accumulation of β-catenin in the nucleus. TNF-α can also upregulate miRNA-130 expression via the NF-κB pathway, which acts synergistically with Wnt10b to inhibit the transcription of PPARγ and dedifferentiate adipocytes. () Tumor-derived miR-105 activates MYC signaling and induces metabolic changes in adipocytes. miR-122 reduces the inhibitory effect of GEPK on glucose uptake. miR-126 upregulates HIF-1 and MCT4 protein expression and induces metabolic remodeling of adipocytes. The p38-ERK1/2-mediated lipolysis is induced by AE. ciRS-133 activates PRDM16 to promote adipocyte browning. () Adipocyte-derived IL-8 maintains the activation of CAAs, and adipocyte-derived MMP11 dedifferentiates adipocytes via blocking PPARγ. CAAs, cancer-associated adipocytes; gp130, glycoprotein 130; ZAG, zinc-α2-glycoprotein; β3AR, β3 adrenoceptor; ACC, acetyl-CoA carboxylase; ATGL, adipose triglyceride lipase; AMPK, AMP-activated protein kinase; iNOS, inducible nitric oxide synthase; NO, nitric oxide; PDE3B, phosphodiesterase 3B; PLIN, perilipin; HSL, hormone-sensitive lipase; PAI-1, plasminogen activator inhibitor 1; LRP-1, LDL receptor-related protein 1; PLOD2, procollagen-lysine and 2-oxoglutarate 5-dioxygenase 2; PRDM16, protein 16 containing PR domain; SOCS3, suppressor of cytokine signaling 3; MCT4, monocarboxylate transporter 4; GEPK, glycolytic enzyme pyruvate kinase; PPARγ, peroxisome proliferator-activated receptor γ; HIF, hypoxia-inducible factor; AE, adrenomedullin; ciRS-133, circRNA sponge for miR-133; miR, microRNA.
